[125I]SCH23982
Type: synthetic organic

Targets:
- D1 receptor [DRD1] (antagonist, family selective; pKd 9.5; human; PMID 2144334)
- D5 receptor (antagonist; pKd 9.1; unknown)